L-Selenocysteine (cpd01608) in ModelSEED biochemistry

formula C3H6NO5S2, charge -1, mass 168.0; SMILES [NH3+][C@@H](CSS(=O)(=O)[O-])C(=O)[O-]; InChIKey NOKPBJYHPHHWAN-REOHCLBHSA-M

Synonyms: (2R)-2-ammonio-3-(sulfonatosulfanyl)propanoate; (2R)-2-azaniumyl-3-(sulfonatosulfanyl)propanoate; (R)-2-amino-3-(sulfothio)propanoate; S-sulfo-L-cysteine; S-Sulfo-L-cysteine; S-sulfo-L-cysteinate; S-sulfo-L-cysteinate anion; S-sulfo-L-cysteine(1-)

KEGG C02432, C05824; MetaCyc SULFO-CYSTEINE; ChEBI 62225; BiGG scys__L, selcys

Formed in:
- O-Acetyl-L-serine + Selenide => Acetate + H+ + L-Selenocysteine (rxn09886, EC 4.2.99.8)
- H2S2O3 + O-Acetyl-L-serine => Acetate + H+ + L-Selenocysteine (rxn34662, EC 2.5.1.144, 2.5.1.47)
- H+ + Sulfite + L-Cysteine => 2 GSH + L-Selenocysteine (rxn43561)
- H+ [outside] + L-Selenocysteine [outside] <=> H+ [inside] + L-Selenocysteine [inside] (rxn44543)
- H2S2O3 + phosphoserine => Phosphate + L-Selenocysteine (rxn45672, EC 2.8.5.1)
Consumed in:
- L-Selenocysteine + AH2 <=> L-Alanine + Selenide + A (rxn06420, EC 4.4.1.16)
- H2O + GSH + L-Selenocysteine => Sulfate + 3 H+ + S-Glutathionyl-L-cysteine (rxn19874)
- L-Cysteine + L-Selenocysteine => Sulfate + L-Cystine (rxn39341)
- GSH + L-Selenocysteine => Sulfate + S-Glutathionyl-L-cysteine (rxn39473)
- L-Selenocysteine + Glutaredoxin <=> Sulfite + L-Cysteine + Glutaredoxin disulfide (rxn40216)
- H2O + GSH + L-Selenocysteine + Acceptor <=> Sulfate + H+ + S-Glutathionyl-L-cysteine + Donor-H2 (rxn41332)
- L-Selenocysteine + Red-Glutaredoxins <=> Sulfite + L-Cysteine + Ox-Glutaredoxins (rxn46956)